Reaction: O2 + Erythromycin <-> H2O + Erythromycin E (SABIO-RK)
Pathways: Biosynthesis of 12-, 14- and 16-membered macrolides; Biosynthesis of secondary metabolites
KEGG Reaction: R05519